MNXR202438: reaction in the MetaNetX namespace

Reaction: L-leucine (MNXM1106761) [side 1] + L-aspartate (MNXM1364497) [side 2] = L-leucine (MNXM1106761) [side 2] + L-aspartate (MNXM1364497) [side 1]
Mass and charge balanced. Transport between compartments.
Compounds:
- L-leucine (MNXM1106761; chebi:57427), C6H13NO2, charge 0, SMILES CC(C)C[C@H]([NH3+])C(=O)[O-]
- L-aspartate (MNXM1364497; chebi:29991), C4H6NO4, charge -1, SMILES [NH3+][C@@H](CC(=O)[O-])C(=O)[O-]

The same reaction in each source database:
- Rhea 76319: L-leucine(out) + L-aspartate(in) = L-leucine(in) + L-aspartate(out)
